ACOT4 (Homo sapiens): relations recorded in KEGG
These relations were computed from reaction records, so a cited paper may support only one of the underlying steps.

ACOT4 catalyses a step that precedes the step catalysed by AACS [PMID 16940157]; AANAT; AASDHPPT; ACAA2 [PMID 16940157, 18371312]; ACAT1 [PMID 5725512, 16940157, 17371050]; ACSM5 [PMID 16940157]; ACSS2 [PMID 10843999, 16940157]; AKR1B10; ALAS1; ALAS2; ALDH6A1 [PMID 1527093, 10947204, 16940157]; ALOX12; ALOX12B; ALOX15B; ASAH1; AWAT2; CERS1; CES5A; COASY; CPT1A [PMID 9691089, 16940157]; CPT1B [PMID 9344464, 16940157]; CPT1C [PMID 16940157]; CPT2 [PMID 1528846, 16940157]; CYP2B6; CYP2C18.
ACOT4 catalyses a step that precedes the step catalysed by CYP2C19; CYP2C8; CYP2C9; CYP2J2; CYP4A22; DLAT; DLD [PMID 2365818, 3718468, 9621512, 16940157]; DLST; GCAT; GPAT3; HIBCH; JMJD7-PLA2G4B; LPCAT2; LPCAT4; NAGS; OGDH; OGDHL; PAFAH2; PDHB; PIGW; PLA2G10; PLA2G12A; PLA2G12B; PLA2G1B; PLA2G2A.
ACOT4 catalyses a step that precedes the step catalysed by PLA2G2C; PLA2G2D; PLA2G2E; PLA2G2F; PLA2G3; PLA2G4A; PLA2G4B; PLA2G4E; PLA2G5; PLA2G6; PLAAT3; PLB1; SAT2; SCP2 [PMID 1703300, 8656081, 9153233, 9245689, 10092594, 10578051 and 13 more]; SLC27A5 [PMID 16940157]; SOAT1; SPTLC1; SUCLA2; SUCLG1; SUCLG2.